Organism: Homo sapiens

Regulation collected from pathway and interaction resources:
1. PAM (Peptidyl-glycine alpha-amidating monooxygenase) acts on [this gene product] [HPRD, HPRD-phos; PMID 18052119]
2. Signalling regulators without a cited paper, each activates [this gene product]: ADCYAP1, AVP, CRH, GCG, LIF, NR4A1, NTS, OSM, SST, TRH [Wang]; ATF2, ATF4, ATF6B, CREB1, CREB3, CREB3L1, CREB3L2, CREB3L3, CREB3L4, CREB5, MAPK1, MAPK3 [KEGG-MEDICUS]
3. Signalling regulators without a cited paper, each inhibits [this gene product]: AGRP [CellChatDB-cofactors]; NPY, NR3C1, TNF [Wang]
4. NR4A1 (Nuclear receptor subfamily 4immunitygroup A member 1) induces transcription of [this gene product] [ExTRI, GEREDB, KEGG, NTNU.Curated; PMID 10811295, 10875239, 11174853, 12970370, 14729605, 15063754, 15319449, 15591535, 15701640, 19321449, 8380897, 8994186, 9315652, 9315653, 9496246, 9699858]
5. NR3C1 (Glucocorticoid receptor) represses transcription of [this gene product] [ExTRI, NTNU.Curated; PMID 11174853, 15591535, 17043312, 2167656, 2586521, 2626052, 2998878, 3326882, 7894465, 8386673, 8994186]
6. FOSB+JUN complex induces transcription of [this gene product] [ExTRI, NTNU.Curated, TFactS; PMID 1331087, 1663213, 16921546, 17400813, 21586695, 7894465, 8592520, 8793851, 9434205]
7. FOSB+JUNB complex induces transcription of [this gene product] [ExTRI, NTNU.Curated, TFactS; PMID 1331087, 1663213, 16921546, 17400813, 21586695, 7894465, 8592520, 8793851, 9434205]
8. FOSB+JUND complex induces transcription of [this gene product] [ExTRI, NTNU.Curated, TFactS; PMID 1331087, 1663213, 16921546, 17400813, 21586695, 7894465, 8592520, 8793851, 9434205]
9. FOSL1+JUN complex induces transcription of [this gene product] [ExTRI, NTNU.Curated, TFactS; PMID 1331087, 1663213, 16921546, 17400813, 21586695, 7894465, 8592520, 8793851, 9434205]
10. FOSL1+JUNB complex induces transcription of [this gene product] [ExTRI, NTNU.Curated, TFactS; PMID 1331087, 1663213, 16921546, 17400813, 21586695, 7894465, 8592520, 8793851, 9434205]
11. FOSL1+JUND complex induces transcription of [this gene product] [ExTRI, NTNU.Curated, TFactS; PMID 1331087, 1663213, 16921546, 17400813, 21586695, 7894465, 8592520, 8793851, 9434205]
12. FOSL2+JUN complex induces transcription of [this gene product] [ExTRI, NTNU.Curated, TFactS; PMID 1331087, 1663213, 16921546, 17400813, 21586695, 7894465, 8592520, 8793851, 9434205]
13. FOSL2+JUNB complex induces transcription of [this gene product] [ExTRI, NTNU.Curated, TFactS; PMID 1331087, 1663213, 16921546, 17400813, 21586695, 7894465, 8592520, 8793851, 9434205]
14. FOSL2+JUND complex induces transcription of [this gene product] [ExTRI, NTNU.Curated, TFactS; PMID 1331087, 1663213, 16921546, 17400813, 21586695, 7894465, 8592520, 8793851, 9434205]
15. FOS+JUN complex induces transcription of [this gene product] [ExTRI, NTNU.Curated, TFactS; PMID 1331087, 1663213, 16921546, 17400813, 21586695, 7894465, 8592520, 8793851, 9434205]
16. FOS+JUNB complex induces transcription of [this gene product] [ExTRI, NTNU.Curated, TFactS; PMID 1331087, 1663213, 16921546, 17400813, 21586695, 7894465, 8592520, 8793851, 9434205]
17. FOS+JUND complex induces transcription of [this gene product] [ExTRI, NTNU.Curated, TFactS; PMID 1331087, 1663213, 16921546, 17400813, 21586695, 7894465, 8592520, 8793851, 9434205]
18. JUN complex induces transcription of [this gene product] [ExTRI, NTNU.Curated, TFactS; PMID 1331087, 1663213, 16921546, 17400813, 21586695, 7894465, 8592520, 8793851, 9434205]
19. JUNB complex induces transcription of [this gene product] [ExTRI, NTNU.Curated, TFactS; PMID 1331087, 1663213, 16921546, 17400813, 21586695, 7894465, 8592520, 8793851, 9434205]
20. JUNB+JUND complex induces transcription of [this gene product] [ExTRI, NTNU.Curated, TFactS; PMID 1331087, 1663213, 16921546, 17400813, 21586695, 7894465, 8592520, 8793851, 9434205]
21. JUND complex induces transcription of [this gene product] [ExTRI, NTNU.Curated, TFactS; PMID 1331087, 1663213, 16921546, 17400813, 21586695, 7894465, 8592520, 8793851, 9434205]
22. JUN+JUNB complex induces transcription of [this gene product] [ExTRI, NTNU.Curated, TFactS; PMID 1331087, 1663213, 16921546, 17400813, 21586695, 7894465, 8592520, 8793851, 9434205]
23. JUN+JUND complex induces transcription of [this gene product] [ExTRI, NTNU.Curated, TFactS; PMID 1331087, 1663213, 16921546, 17400813, 21586695, 7894465, 8592520, 8793851, 9434205]
24. STAT3 (Signal transducer and activator of transcription 3) induces transcription of [this gene product] [ExTRI, KEGG, NTNU.Curated, SIGNOR; PMID 10196143, 11104795, 12239103, 12639901, 12697721, 17023536, 19049975, 23370526]
25. TBX19 (T-box transcription factor TBX19) induces transcription of [this gene product] [ExTRI, NTNU.Curated; PMID 11290323, 11447259, 12970370, 14726486, 15695370, 17470519, 21622576]
26. FOS (Protein c-Fos) induces transcription of [this gene product] [ExTRI, NTNU.Curated; PMID 1331087, 1663213, 7894465, 8592520, 8793851]
27. PITX1 (Pituitary homeobox 1) induces transcription of [this gene product] [ExTRI, GOA, NTNU.Curated; PMID 11290323, 12773116, 12970370, 17470519, 8675014]
28. CREB1 (Cyclic AMP-responsive element-binding protein 1) induces transcription of [this gene product] [ExTRI, GEREDB, NTNU.Curated, SIGNOR, TFactS; PMID 11081181, 15319449, 21586695, 24078059]
29. FOXO1 (Forkhead box protein O1) represses transcription of [this gene product] [ExTRI, GEREDB, NTNU.Curated, SIGNOR; PMID 16783365, 19049975, 23370526, 28270795]
30. STAT1 (Signal transducer and activator of transcription 1-alpha/beta) induces transcription of [this gene product] [ExTRI, NTNU.Curated; PMID 12239103, 12639901, 15319449, 18715881]
31. NR4A2 (Nuclear receptor subfamily 4 group A member 2) induces transcription of [this gene product] [ExTRI, NTNU.Curated; PMID 15063754, 19923853, 8994186]
32. ETV1 (ETS translocation variant 1) induces transcription of [this gene product] [ExTRI, NTNU.Curated; PMID 21622576]
33. GLI1 (Transcription activator GLI1) induces transcription of [this gene product] [ExTRI, NTNU.Curated; PMID 15572433]
34. JUN (Transcription factor Jun) induces transcription of [this gene product] [ExTRI, RegNetwork, TFactS, TRED, DoRothEA confidence D; PMID 7894465]
35. KLF10 (Krueppel-like factor 10) induces transcription of [this gene product] [ExTRI, NTNU.Curated; PMID 14576184]
36. USF1 (Upstream stimulatory factor 1) induces transcription of [this gene product] [RegNetwork, SIGNOR, TRED, DoRothEA confidence D; PMID 19389701]
37. hsa-miR-488-3p targets the mRNA of [this gene product] [miRTarBase; PMID 21168126, 31847355]
38. hsa-miR-383-3p targets the mRNA of [this gene product] [miRTarBase; PMID 31847355]
39. hsa-miR-384 targets the mRNA of [this gene product] [miRTarBase; PMID 31847355]
40. Amidation at Glu134 by PAM [HPRD; PMID 18052119]
41. Binding partners, no direction known: CREB3 [KEGG]; TAS1R3 [KEGG]

Intercellular roles and location: extracellular, intracellular, ligand, secreted
SIGNOR pathways: Leptin Signaling

Target: POMC
Identifier: P01189
Protein name: Pro-opiomelanocortin